Subunit: TIFA
Organism: Homo sapiens

Complexes listed under this subunit:
TIFA x2 [PDB; PDB:4ym4]
TIFA-TIFAB signalling regulator complex: TIFAB, TIFA [ComplexPortal; PMID 38442163, 15047173, 14755292]